A compound

## Properties
Sequence: (Light chain) ANSFLEELRH SSLERECIEE ICDFEEAKEI FQNVDDTLAF WSKHVDGDQC LVLPLEHPCA SLCCGHGTCI DGIGSFSCDC RSGWEGRFCQ REVSFLNCSL DNGGCTHYCL EEVGWRRCSC APGYKLGDDL LQCHPAVKFP CGRPWKRMEK KRSHL (Heavy chain) DTEDQEDQVD PRLIDGKMTR RGDSPWQVVL LDSKKKLACG AVLIHPSWVL TAAHCMDESK KLLVRLGEYD LRRWEKWELD LDIKEVFVHP NYSKSTTDND IALLHLAQPA TLSQTIVPIC LPDSGLAERE LNQAGQETLV TGWGYHSSRE KEAKRNRTFV LNFIKIPVVP HNECSEVMSN MVSENMLCAG ILGDRQDACE GDSGGPMVAS FHGTWFLVGL VSWGEGCGLL HNYGVYTKVS RYLDWIHGHI RDKEAPQKSW AP (Disulfide bridge: L141-H120)
Type: Peptide
Organism: Homo sapiens

## Pathways
Complement and coagulation cascades (map04610)

## Networks
Coagulation cascade (nt06514)

Name of this compound: APC
KEGG compound C22547
Also called: Activated protein C

## Cross-references
PubChem: 497619906
